Regulon: GEMM_RNA_motif regulon
Species: Anoxybacillus flavithermus WK1
Database: RegPrecise 3
Biological process: Second messenger response
Effector: Cyclic diguanylate
Regulator family: RF01051
Regulog: GEMM_RNA_motif - Bacillales
Regulator type: RNA regulatory element
Size: 3 genes in 2 operons
Method: comparative genomics reconstruction; positions are relative to the first gene's start codon

Regulated operons:
Operon Aflv_1600-sspH
  Element: TAAGAAGTAAAGGCA... at -65 (score 63.1)
  Aflv_1600: Hypothetical protein
  sspH (Aflv_1599): Small, acid-soluble spore protein H
Operon tlpA
  Element: TGAATAATCGGCAAA... at -190 (score 68)
  tlpA (Aflv_0339): Methyl-accepting chemotaxis sensory transducer
